Pathway figure: 1,3-Beta-Glucan synthesis pathway
Paper: Genome Sequencing and Analysis Reveal Potential High-Valued Metabolites Synthesized by Lasiodiplodia iranensis DWH-2. Ruiying Li, et al. J Fungi (Basel). 2023 May;9(5). PMC10219381, F4

Caption: 1,3-β-Glucan synthesis pathway. Genes encoding related enzymes are marked on the side of the arrow.
